Protein ubiquitination in African swine fever virus (isolate Pig/Kenya/KEN-50/1950) (ASFV)

Class: Protein modification

Member: Ubiquitin-conjugating enzyme E2, gene UBC (Ken-155), UniProt P0C8G3, EC 2.3.2.23
  S-ubiquitinyl-[E1 ubiquitin-activating enzyme]-L-cysteine + [E2 ubiquitin-conjugating enzyme]-L-cysteine = [E1 ubiquitin-activating enzyme]-L-cysteine + S-ubiquitinyl-[E2 ubiquitin-conjugating enzyme]-L-cysteine.
  Cofactors: Mg(2+)
  Location: Host cytoplasm. Host nucleus
  Evidence for the pathway: by similarity
